RHEA:56080: [Rab1 protein]-L-serine + CDP-choline = [Rab1 protein]-O-phosphocholine-L-serine + CMP + H(+)

Left side:
- [Rab1 protein]-L-serine: GENERIC:14376; reactive part L-serine residue (CHEBI:29999)
- CDP-choline [CDP-choline(1−)]: CHEBI:58779; formula C14H25N4O11P2, charge -1; SMILES C[N+](C)(C)CCOP(=O)([O-])OP(=O)([O-])OC[C@H]1O[C@@H](n2ccc(N)nc2=O)[C@H](O)[C@@H]1O
Right side:
- [Rab1 protein]-O-phosphocholine-L-serine: GENERIC:14085; reactive part O-phosphocholine-L-serine residue (CHEBI:138595)
- CMP [cytidine 5'-monophosphate(2−)]: CHEBI:60377; formula C9H12N3O8P, charge -2; SMILES Nc1ccn([C@@H]2O[C@H](COP(=O)([O-])[O-])[C@@H](O)[C@H]2O)c(=O)n1
- H(+) [hydron]: CHEBI:15378; formula H, charge 1; SMILES [H+]
Reaction SMILES (left to right): *N[C@@H](CO)C(*)=O.C[N+](C)(C)CCOP(=O)([O-])OP(=O)([O-])OC[C@H]1O[C@@H](N2C=CC(N)=NC2=O)[C@H](O)[C@@H]1O>>*N[C@@H](COP(=O)([O-])OCC[N+](C)(C)C)C(*)=O.NC1=NC(=O)N([C@@H]2O[C@H](COP(=O)([O-])[O-])[C@@H](O)[C@H]2O)C=C1.[H+]
Status: approved, chemically balanced.

Enzymes curated in Swiss-Prot (1 proteins, 1 organisms):
- Legionella pneumophila subsp. pneumophila (strain Philadelphia 1 / ATCC 33152 / DSM 7513): ankX, Phosphocholine transferase AnkX (Q5ZXN6; experimental; PMID:21822290)

Literature: PMID:21822290
